Pathway: pyridoxine 5'-phosphate biosynthesis
Organism: Escherichia coli (strain K12 / MC4100 / BW2952)

Class: Cofactor biosynthesis

Sub-pathway: pyridoxine 5'-phosphate from D-erythrose 4-phosphate
Step 1 of 5: D-erythrose-4-phosphate dehydrogenase, gene epd (BWG_2650), UniProt C5A0J7, EC 1.2.1.72
  D-erythrose 4-phosphate + NAD(+) + H2O = 4-phospho-D-erythronate + NADH + 2 H(+) [RHEA:12056]
  Location: Cytoplasm
  Evidence for the pathway: by sequence model
Step 2 of 5: Erythronate-4-phosphate dehydrogenase, gene pdxB (BWG_2094), UniProt C4ZVL3, EC 1.1.1.290
  4-phospho-D-erythronate + NAD(+) = (R)-3-hydroxy-2-oxo-4-phosphooxybutanoate + NADH + H(+) [RHEA:18829]
  Location: Cytoplasm
  Function: Catalyzes the oxidation of erythronate-4-phosphate to 3-hydroxy-2-oxo-4-phosphonooxybutanoate.
  Evidence for the pathway: by sequence model
Step 3 of 5: Phosphoserine aminotransferase, gene serC (BWG_0759), UniProt C4ZQ33, EC 2.6.1.52
  O-phospho-L-serine + 2-oxoglutarate = 3-phosphooxypyruvate + L-glutamate [RHEA:14329]
  4-(phosphooxy)-L-threonine + 2-oxoglutarate = (R)-3-hydroxy-2-oxo-4-phosphooxybutanoate + L-glutamate [RHEA:16573]
  Cofactors: pyridoxal 5'-phosphate
  Location: Cytoplasm
  Function: Catalyzes the reversible conversion of 3-phosphohydroxypyruvate to phosphoserine and of 3-hydroxy-2-oxo-4-phosphonooxybutanoate to phosphohydroxythreonine.
  Evidence for the pathway: by sequence model
Step 4 of 5: 4-hydroxythreonine-4-phosphate dehydrogenase, gene pdxA (BWG_0050), UniProt C4ZPX8, EC 1.1.1.262
  4-(phosphooxy)-L-threonine + NAD(+) = 3-amino-2-oxopropyl phosphate + CO2 + NADH [RHEA:32275]
  Cofactors: Zn(2+), Mg(2+), Co(2+)
  Location: Cytoplasm
  Function: Catalyzes the NAD(P)-dependent oxidation of 4-(phosphooxy)-L-threonine (HTP) into 2-amino-3-oxo-4-(phosphooxy)butyric acid which spontaneously decarboxylates to form 3-amino-2-oxopropyl phosphate (AHAP).
  Evidence for the pathway: by sequence model
